Possible Homo sapiens genes, matched automatically to the figure's text: MTOR, EIF4E, TSC2, RHEB, RAC1, BCR, RBL2, PTEN, BAD, MEI1, RXRA, MDM2
Possible Mus musculus genes, matched automatically to the figure's text: Mtor, Eif4e, Tsc2, Rheb, ras, Rac1, Bcr, sy, Rbl2, Pten, Fasl, Bad, Mei1, Rxra, Mdm2

Caption: Down‐regulated differentially expressed genes participated in PI3K‐Akt signalling pathway. Red: differentially expressed genes down‐regulated; green: PI3K‐Akt signalling pathway gene
Paper: Combining bioinformatics techniques to explore the molecular mechanisms involved in pancreatic cancer metastasis and prognosis. Jia‐Sheng Xu, et al. J Cell Mol Med. 2020 Dec;24(24):14128-14138. PMC7754005, F3
Pathway figure: Down‐regulated differentially expressed genes participated in PI3K‐Akt signalling pathway. Red: differentially expressed genes down‐regulated; green: PI3K‐Akt signalling pathway gene
